Organism: Actinobacillus pleuropneumoniae serotype 3 (strain JL03)

Sub-pathway: D-glycero-alpha-D-manno-heptose 7-phosphate and D-glycero-beta-D-manno-heptose 7-phosphate from sedoheptulose 7-phosphate
Step 1 of 1: Phosphoheptose isomerase, gene gmhA (APJL_0804), UniProt B0BP79, EC 5.3.1.28
  2 D-sedoheptulose 7-phosphate = D-glycero-alpha-D-manno-heptose 7-phosphate + D-glycero-beta-D-manno-heptose 7-phosphate [RHEA:27489]
  Cofactors: Zn(2+)
  Location: Cytoplasm
  Function: Catalyzes the isomerization of sedoheptulose 7-phosphate in D-glycero-D-manno-heptose 7-phosphate.
  Evidence for the pathway: by sequence model

Pathway: D-glycero-D-manno-heptose 7-phosphate biosynthesis (carbohydrate biosynthesis) in Actinobacillus pleuropneumoniae serotype 3 (strain JL03).
